Pathway: S-adenosylmethioninamine biosynthesis
Organism: Salmonella paratyphi A (strain AKU_12601)

Class: Amine and polyamine biosynthesis

Sub-pathway: S-adenosylmethioninamine from S-adenosyl-L-methionine
Step 1 of 1: S-adenosylmethionine decarboxylase proenzyme, gene speD (SSPA0164), UniProt B5BL96, EC 4.1.1.50
  S-adenosyl-L-methionine + H(+) = S-adenosyl 3-(methylsulfanyl)propylamine + CO2 [RHEA:15981]
  Cofactors: pyruvate
  Function: Catalyzes the decarboxylation of S-adenosylmethionine to S-adenosylmethioninamine (dcAdoMet), the propylamine donor required for the synthesis of the polyamines spermine and spermidine from the diamine putrescine.
  Evidence for the pathway: by sequence model
